Antazoline H1-Antihistamine Action (SMP0057584, PW058509)

Organism: Homo sapiens
Category: Metabolite Pathway / Drug Action

Summary:
Antazoline is a first-generation ethylenediamine H1-antihistamine. H1-antihistamines interfere with the agonist action of histamine at the H1 receptor and are administered to attenuate inflammatory process in order to treat conditions such as allergic rhinitis, allergic conjunctivitis, and urticaria. Reducing the activity of the NF-κB immune response transcription factor through the phospholipase C and the phosphatidylinositol (PIP2) signalling pathways also decreases antigen presentation and the expression of pro-inflammatory cytokines, cell adhesion molecules, and chemotactic factors. Furthermore, lowering calcium ion concentration leads to increased mast cell stability which reduces further histamine release. First-generation antihistamines readily cross the blood-brain barrier and cause sedation and other adverse central nervous system (CNS) effects (e.g. nervousness and insomnia). Second-generation antihistamines are more selective for H1-receptors of the peripheral nervous system (PNS) and do not cross the blood-brain barrier. Consequently, these newer drugs elicit fewer adverse drug reactions.

Proteins:
Gβ (GNB1, P62873); Protein kinase C beta type (PRKCB, P05771); Inositol 1,4,5-trisphosphate receptor type 1 (ITPR1, Q14643); Guanine nucleotide-binding protein G(q) subunit alpha (GNAQ, P50148); 1-phosphatidylinositol 4,5-bisphosphate phosphodiesterase beta-1 (PLCB1, Q9NQ66); Gγ (GNG2, P59768); Nuclear factor NF-kappa-B p105 subunit (NFKB1, P19838); Histamine H1 receptor (HRH1, P35367)

Metabolites:
1,2-diacyl-sn-glycerol; Antazoline; Calcium; Guanosine diphosphate; Guanosine triphosphate; Histamine; Inositol 1,4,5-trisphosphate; Water; phosphatidylinositol 4,5-bisphosphate

Reactions and transport:
1. Transport: Calcium [Endoplasmic Reticulum] => Calcium [Cytoplasm]; transporter: Inositol 1,4,5-trisphosphate receptor type 1 (ITPR1)
2. Histamine H1 receptor (Homo sapiens)_Gαq (Homo sapiens)_Guanosine diphosphate_Gβγ (Homo sapiens) (HRH1, GNAQ, GNB1, GNG2) => Histamine_Histamine H1 receptor (Homo sapiens) (HRH1) + Guanosine triphosphate_Gαq (Homo sapiens) (GNAQ) + Gβγ (GNB1, GNG2); in Cell Membrane
3. Water + phosphatidylinositol 4,5-bisphosphate => 1,2-diacyl-sn-glycerol + Inositol 1,4,5-trisphosphate; catalyst: 1-phosphatidylinositol 4,5-bisphosphate phosphodiesterase beta-1 (PLCB1); in Cell Membrane

Regulation:
[Guanosine triphosphate:Gαq] activates (+) Phospholipase C, beta 1
Histamine activates (+) [Histamine H1 receptor:Gαq:Guanosine diphosphate:Gβγ]
1,2-Diacyl-sn-glycerol activates (+) protein kinase C beta
Inositol 1,4,5-trisphosphate activates (+) Inositol 1,4,5-trisphosphate receptor type 1 (ITPR1)
protein kinase C beta activates (+) Nuclear factor NF-kappa-B p105 subunit (NFKB1)
Calcium activates (+) protein kinase C beta
Antazoline inhibits (-) [Histamine:Histamine H1 receptor]

Linked pathways:
Mast Cells Release Histamine via Histamine

References:
PMID 22035879, PMID 7913608, PMID 2174351, PMID 11118617, PMID 10760467, PMID 9628581, PMID 27108799, PMID 3095147, PMID 16710414, PMID 10833460, PMID 17974005